Organism: Xanthomonas citri pv. citri (strain 306)

Sub-pathway: S-adenosylmethioninamine from S-adenosyl-L-methionine
Step 1 of 1: S-adenosylmethionine decarboxylase proenzyme, gene speD (XAC0484), UniProt Q8PQ44, EC 4.1.1.50
  S-adenosyl-L-methionine + H(+) = S-adenosyl 3-(methylsulfanyl)propylamine + CO2 [RHEA:15981]
  Cofactors: pyruvate
  Function: Catalyzes the decarboxylation of S-adenosylmethionine to S-adenosylmethioninamine (dcAdoMet), the propylamine donor required for the synthesis of the polyamines spermine and spermidine from the diamine putrescine.
  Evidence for the pathway: by sequence model

Pathway: S-adenosylmethioninamine biosynthesis (amine and polyamine biosynthesis) in Xanthomonas citri pv. citri (strain 306).
